Organism: Heliobacterium modesticaldum (strain ATCC 51547 / Ice1)

Sub-pathway: S-adenosylmethioninamine from S-adenosyl-L-methionine
Step 1 of 1: S-adenosylmethionine decarboxylase proenzyme, gene speD (Helmi_08870), UniProt B0TI92, EC 4.1.1.50
  S-adenosyl-L-methionine + H(+) = S-adenosyl 3-(methylsulfanyl)propylamine + CO2 [RHEA:15981]
  Cofactors: pyruvate
  Evidence for the pathway: by sequence model

Pathway: S-adenosylmethioninamine biosynthesis (amine and polyamine biosynthesis) in Heliobacterium modesticaldum (strain ATCC 51547 / Ice1).
